Possible Homo sapiens genes, matched automatically to the figure's text: LRP6, CTNNB1, ZIC3, GSC, MST1

Caption: A close examination revealed that in our validated dataset genes that modulate Wnt-signaling are overrepresented. Interestingly, genes that are solely expressed in the dorsal side act usually as transcriptional repressors, while those genes that are also expressed in the ventrolateral mesodermal domains interact with the Wnt signaling pathway post-translationally. (Although foxa3 and mst1 both show circumferential expression, the dorsal expression domain is much more prominent for both genes, therefore we treated them as intermediates.) The most likely reason for this difference is that while dorsally Wnt-signaling has to be completely abolished to avoid its later ventralizing effects, in other domains the role of feedback repressors is just to ensure that Wnt-signaling is not overactivated. The majority of the Wnt-modulators carries “bivalent” H3K4/H3K27 histone trimethylation marks, suggesting they are in a “poised” status during MBT, which could also enhance the tight temporal and spatial control of the pathway. (In the case of zic2.1 the “bivalent” status could be detected only prior MBT, and not during MBT, indicated by the lighter orange color.).
Paper: Full Transcriptome Analysis of Early Dorsoventral Patterning in Zebrafish. Erika Fodor, et al. PLoS One. 2013;8(7):e70053. PMC3726443, F6
Pathway figure: Full Transcriptome Analysis of Early Dorsoventral Patterning in Zebrafish
